Relations of Homo sapiens ABCA13 in Comparative Toxicogenomics Database, through Pathway Commons
Pathway Commons computed the links between genes from records about chemicals. Many just mean that two genes share a chemical or a treatment in the cited papers.

ABCA13 has its expression controlled by NOG [PMID 27188386].
ABCA13 is affected by 2-palmitoylglycerol [PMID 37199045]; CGP 52608 [PMID 28238834]; Copper [PMID 20971185]; N(alpha)-methyl-L-tryptophan [PMID 31054353]; S-(1,2-dichlorovinyl)-L-cysteine [PMID 35811015]; benzo[a]pyrene [PMID 22316170]; cadmium atom [PMID 35301059]; caffeine [PMID 35688186]; cisplatin [PMID 27392435]; clothianidin [PMID 31626844]; dorsomorphin [PMID 27188386]; hydroquinone O-beta-D-glucopyranoside [PMID 17103032]; kojic acid [PMID 16595896]; nickel atom [PMID 24768652]; phenylmercury acetate [PMID 26272509, 27188386]; temozolomide [PMID 31758290]; trichostatin A [PMID 24935251]; valproic acid [PMID 23179753, 24383497, 26272509, 27188386, 28001369, 29154799].
ABCA13 is in a complex with RORA.